Protoporphyrin-IX biosynthesis in Methylococcus capsulatus (strain ATCC 33009 / NCIMB 11132 / Bath)

Class: Porphyrin-containing compound metabolism

Sub-pathway: 5-aminolevulinate from L-glutamyl-tRNA(Glu)
Step 1 of 2: Glutamyl-tRNA reductase, gene hemA (MCA1052), UniProt Q60A20, EC 1.2.1.70
  (S)-4-amino-5-oxopentanoate + tRNA(Glu) + NADP(+) = L-glutamyl-tRNA(Glu) + NADPH + H(+) [RHEA:12344]
  Function: Catalyzes the NADPH-dependent reduction of glutamyl-tRNA(Glu) to glutamate 1-semialdehyde (GSA).
  Evidence for the pathway: by sequence model
Step 2 of 2: Glutamate-1-semialdehyde 2,1-aminomutase, gene hemL (MCA0054), UniProt Q60CV0, EC 5.4.3.8
  (S)-4-amino-5-oxopentanoate = 5-aminolevulinate [RHEA:14265]
  Cofactors: pyridoxal 5'-phosphate
  Location: Cytoplasm
  Evidence for the pathway: by sequence model

Sub-pathway: coproporphyrinogen-III from 5-aminolevulinate
Step 2 of 4: Porphobilinogen deaminase, gene hemC (MCA3060), UniProt Q602K3, EC 2.5.1.61
  4 porphobilinogen + H2O = hydroxymethylbilane + 4 NH4(+) [RHEA:13185]
  Cofactors: dipyrromethane
  Function: Tetrapolymerization of the monopyrrole PBG into the hydroxymethylbilane pre-uroporphyrinogen in several discrete steps.
  Evidence for the pathway: by sequence model
Step 4 of 4: Uroporphyrinogen decarboxylase, gene hemE (MCA0332), UniProt Q60BY1, EC 4.1.1.37
  uroporphyrinogen III + 4 H(+) = coproporphyrinogen III + 4 CO2 [RHEA:19865]
  Location: Cytoplasm
  Function: Catalyzes the decarboxylation of four acetate groups of uroporphyrinogen-III to yield coproporphyrinogen-III.
  Evidence for the pathway: by sequence model

Sub-pathway: protoporphyrinogen-IX from coproporphyrinogen-III (O2 route)
Step 1 of 1: Oxygen-dependent coproporphyrinogen-III oxidase, gene hemF (MCA2791), UniProt Q603L4, EC 1.3.3.3
  coproporphyrinogen III + O2 + 2 H(+) = protoporphyrinogen IX + 2 CO2 + 2 H2O [RHEA:18257]
  Cofactors: a divalent metal cation
  Location: Cytoplasm
  Evidence for the pathway: by sequence model
